Organism: Homo sapiens

Complexes listed under this subunit:
1. [this subunit] x2 [PDB; PDB:6e7f]

Subunit: IPMK